brassinosteroid biosynthesis II

Organism: Arabidopsis thaliana
Source: AraCyc 15.0

Identifier: PWY-2582
Synonyms: brassinosteroid biosynthesis - C-22 oxidation branch
Pathway class: Brassinosteroid Biosynthesis
Part of: superpathway of C28 brassinosteroid biosynthesis
Linked pathways: 6-deoxotyphasterol -> brassinosteroid biosynthesis I
Evidence: experimental
References: PMID 10377996, 12376657, 17138693

Summary:
Brassinosteroids are steroidal hormones that regulate the growth and development of plants. Brassinosteroids are C27, C28 and C29 steroids depending on their C-24 alkyl substituents. More than 50 free, naturally occurring brassinosteroids have been identified in plants, of which brassinolide (BL) is the most biologically active C28, and together with its C28 congeners, is distributed widely in the plant kingdom [PMID 15012241]. The biosynthesis pathway of brassinolide was initially elucidated using cultured Catharanthus roseus cells. Extensive metabolic studies suggested parallel-branched brassinolide pathways, namely the early and late C-6 oxidation pathways [PMID 14502988]. It has been proposed that the late C-6 oxidation pathway plays a predominant role in the light, whereas the early C-6 oxidation pathway is dominant in the dark (see brassinosteroid biosynthesis I) [PMID 10982435]. Recent studies suggest that there is a crosstalk between these parallel pathways, implying that they are not totally autonomous. The operation of an early C-22 oxidation branch of the brassinosteroid biosynthetic pathway has also been demonstrated [PMID 12376657].

The existence of this alternative biosynthesis branch has been postulated from the study of the Arabidopsis thaliana sax1 and det2 mutants. This novel bypass pathway is composed of C22-hydroxylated compounds. The sax1 phenotype could be rescued by application of synthetic 22α-hydroxy-campest-4-en-3-one and 22α-hydroxy-5α-campestan-3-one. These compounds have since been detected in planta [PMID 12376657, 11489171]. This C22α-hydroxy pathway seems to be active in the dark as, under those conditions, its compounds can also phenotypically restore dwf4 and det2 [PMID 10377996].

The Arabidopsis DWF4 which encodes a CYP90B1 monooxygenase was subsequently cloned. In vitro kinetic analysis showed that the Km value for campesterol was 9 times lower than that for campestanol, and that the catalytic efficiency (Kcat/Km) for campesterol was 325 times higher than that for campestanol [PMID 16460510]. In Arabidopsis seedlings, the concentration of campesterol was found to be 58 times higher than that of campestanol. Taken together it suggests that campesterol is the major substrate of CYP90B1 and that the C-22 hydroxylation branch is the main route of brassinosteroid biosynthesis in plants (at least in Arabidopsis) [PMID 16460510].

Additional shortcuts by C-23 hydroxylation have also been detected recently [PMID 17138693].

Steps:
1. campesterol => campest-4-en-3β-ol (EC 5.3.3.1; RXN-709)
   enzyme: Δ5-3-ketosteroid isomerase, gene not recorded; evidence: experimental, PMID 10398719
   enzyme: Δ5-Δ4-isomerase, gene not recorded; evidence: experimental, PMID 10398719
2. campest-4-en-3β-ol + NAD+ => campest-4-en-3-one + NADH + H+ (EC 1.1.1.357; RXN-710)
   enzyme: 3β-hydroxylsteroid dehydrogenase, gene not recorded; evidence: experimental, PMID 10398719
   enzyme: 3β-hydroxysteroid dehydrogenase, gene not recorded; evidence: experimental, PMID 10398719
3. H+ + campest-4-en-3-one + oxygen + NADPH => (22α)-hydroxy-campest-4-en-3-one + H2O + NADP+ (EC 1.14.13; RXN-4231)
   enzyme: campest-4-en-3-one hydroxylase, encoded by AT5G14400.2; evidence: computational
   enzyme: campest-4-en-3-one hydroxylase, encoded by CYP90B1 (AT3G50660.1); evidence: experimental, PMID 11489171, 10377996
4. H+ + campesterol + oxygen + NADPH => (22α)-hydroxy-campesterol + H2O + NADP+ (EC 1.14.13; RXN-4225)
   enzyme: campesterol 22α-hydroxylase, encoded by CYP90B1 (AT3G50660.1); evidence: experimental, PMID 16460510, 10377996, 11489171. Note: The dissociating constant of recombinant DWF4 for campesterol is 0.46 μM [PMID 16460510].
   enzyme: campesterol,NADPH:oxygen oxidoreductase, encoded by AT5G14400.2; evidence: computational
5. (22α)-hydroxy-campesterol + an oxidized electron acceptor => (22α)-hydroxy-campest-4-en-3-one + a reduced electron acceptor (EC 1.1.99; RXN-4226)
   enzyme: enzyme, encoded by SAX1; evidence: experimental, PMID 10377996
6. H+ + (22α)-hydroxy-campest-4-en-3-one + NADPH => (22S,24R)-22-hydroxy-5α-ergostan-3-one + NADP+ (EC 1.3.1; RXN-4229)
   enzyme: 3-oxo-5α-steroid 4-dehydrogenase, encoded by DET2 (AT2G38050.1); evidence: experimental, PMID 10377996
   follows step 3
7. H+ + campest-4-en-3-one + NADPH => (5α)-campestan-3-one + NADP+ (EC 1.3.1; RXN-711)
   enzyme: campest-4-en-3-one,NADPH:steroid 5α-reductase, encoded by DET2 (AT2G38050.1); evidence: experimental, PMID 10377996
   enzyme: (24R)-24-methylcholest-4-en-3-one 5α-reductase, encoded by DET2 (AT2G38050.1); evidence: experimental, PMID 10398719
   follows step 2
8. H+ + (5α)-campestan-3-one + oxygen + NADPH => (22S,24R)-22-hydroxy-5α-ergostan-3-one + H2O + NADP+ (EC 1.14.13; RXN-4230)
   enzyme: (5α)-campestan-3-one hydroxylase, encoded by AT5G14400.2; evidence: computational
   enzyme: (5α)-campestan-3-one 22α-hydroxylase, encoded by CYP90B1 (AT3G50660.1); evidence: author statement, experimental, PMID 11489171, 10377996. Note: This hypothetical activity is proposed by Ephritikhine [PMID 10377996]. However, a later paper that focuses on characterizing the biochemical activity of this enzyme suggests that the abundance of this substrate is likely quite low in Arabidopsis. Therefore, the authors propose that this enzyme works primarily on campesterol and campestanol [PMID 16460510].
9. (22S,24R)-22-hydroxy-5α-ergostan-3-one + a reduced electron acceptor => 6-deoxocathasterone + an oxidized electron acceptor (EC 1.1; RXN-4228)
   no enzyme is linked to this step in the database
   follows step 6
10. (5α)-campestan-3-one + a reduced electron acceptor => campestanol + an oxidized electron acceptor (EC 1.1; RXN-712)
   no enzyme is linked to this step in the database
   follows step 7
11. H+ + campestanol + oxygen + NADPH => 6-deoxocathasterone + H2O + NADP+ (EC 1.14.13; RXN-773)
   enzyme: campestanol 22α-hydroxylase, encoded by CYP90B1 (AT3G50660.1); evidence: experimental, PMID 16460510, 11489171. Note: The dissociating constant of recombinant DWF4 for campestanol is 1.93 μM [PMID 16460510].
   enzyme: campestanol hydroxylase, encoded by AT5G14400.2; evidence: computational
12. 6-deoxocathasterone + oxygen + a reduced electron acceptor => 6-deoxoteasterone + H2O + an oxidized electron acceptor (EC 1.14.99; RXN-774)
   enzyme: 6-deoxocathasterone hydroxylase, encoded by CYP90A1 (AT5G05690.1); evidence: experimental, PMID 8612270
   follows step 9
13. 6-deoxoteasterone + an oxidized electron acceptor => 3-dehydro-6-deoxoteasterone + a reduced electron acceptor (EC 1.1; RXN-775)
   no enzyme is linked to this step in the database
14. (22S,24R)-22-hydroxy-5α-ergostan-3-one + oxygen + NADPH + H+ => 3-dehydro-6-deoxoteasterone + NADP+ + H2O (EC 1.14.13.112; RXN-11101)
   enzyme: (22S)-22-hydroxy-5alpha-campestan-3-one C-23 hydroxylase, encoded by CYP90D1 (AT3G13730.1); Km (22S,24R)-22-hydroxy-5α-ergostan-3-one 0.73 µM; evidence: experimental, PMID 17138693
   enzyme: (22S)-22-hydroxy-5alpha-campestan-3-one C-23 hydroxylase, encoded by CYP90C1 (AT4G36380.1); Km (22S,24R)-22-hydroxy-5α-ergostan-3-one 8.61 µM; evidence: experimental, PMID 17138693
   follows step 6
15. H+ + (22α)-hydroxy-campest-4-en-3-one + NADPH + oxygen => (22R,23R)-22,23-dihydroxy-campest-4-en-3-one + NADP+ + H2O (EC 1.14.13; RXN-11530)
   enzyme: (22S)-22-hydroxy-campest-4-en-3-one C-23 hydroxylase, encoded by CYP90C1 (AT4G36380.1); Km (22α)-hydroxy-campest-4-en-3-one 4.94 µM; evidence: experimental, PMID 17138693
   enzyme: (22S)-22-hydroxy-campest-4-en-3-one C-23 hydroxylase, encoded by CYP90D1 (AT3G13730.1); Km (22α)-hydroxy-campest-4-en-3-one 0.77 µM; evidence: experimental, PMID 17138693
   follows step 5
16. H+ + (22α)-hydroxy-campesterol + NADPH + oxygen => (22R,23R)-22,23-dihydroxycampesterol + NADP+ + H2O (EC 1.14.13; RXN-11529)
   enzyme: (22S)-22-hydroxy-campesterol C-23 hydroxylase, encoded by CYP90C1 (AT4G36380.1); Km (22α)-hydroxy-campesterol 19.4 µM; evidence: experimental, PMID 17138693
   enzyme: (22S)-22-hydroxy-campesterol C-23 hydroxylase, encoded by CYP90D1 (AT3G13730.1); Km (22α)-hydroxy-campesterol 18.1 µM; evidence: experimental, PMID 17138693
   follows step 4
17. (22R,23R)-22,23-dihydroxycampesterol + an oxidized electron acceptor => (22R,23R)-22,23-dihydroxy-campest-4-en-3-one + a reduced electron acceptor (EC 1.1.99; RXN-11533)
   no enzyme is linked to this step in the database
18. (22R,23R)-22,23-dihydroxy-campest-4-en-3-one + a reduced electron acceptor => 3-dehydro-6-deoxoteasterone + an oxidized electron acceptor (EC 1.1; RXN-11534)
   no enzyme is linked to this step in the database
   follows step 15
19. 3-dehydro-6-deoxoteasterone + a reduced electron acceptor => 6-deoxotyphasterol + an oxidized electron acceptor (EC 1.1; RXN-776)
   no enzyme is linked to this step in the database
   follows step 14, 13
20. a reduced electron acceptor + (22S,24R)-22-hydroxy-5α-ergostan-3-one => 3-epi-6-deoxocathasterone + an oxidized electron acceptor (EC 1.1.99; RXN-11532)
   no enzyme is linked to this step in the database
   follows step 6
21. H+ + 3-epi-6-deoxocathasterone + NADPH + oxygen => 6-deoxotyphasterol + NADP+ + H2O (EC 1.14.13; RXN-11531)
   enzyme: 3-epi-6-deoxocathasterone C-23 hydroxylase, encoded by CYP90C1 (AT4G36380.1); Km 3-epi-6-deoxocathasterone 6.61 µM; evidence: experimental, PMID 17138693
   enzyme: 3-epi-6-deoxocathasterone C-23 hydroxylase, encoded by CYP90D1 (AT3G13730.1); Km 3-epi-6-deoxocathasterone 1.06 µM; evidence: experimental, PMID 17138693

Genes (7): CYP724A1, DWF4, SAX1, DET2, CPD, CYP90D1, ROT3
